Organism: Homo sapiens

Regulation collected from pathway and interaction resources:
DIAPH1 (Protein diaphanous homolog 1) activates [this gene product] [SIGNOR; PMID 22820501]
PFN1 (Profilin-1) activates [this gene product] [SIGNOR; PMID 22820501]
Signalling regulators without a cited paper, each acts on [this gene product]: [this gene product] [CellChatDB]
Signalling regulators without a cited paper, each inhibits [this gene product]: RAC1 [Wang]
Signalling regulators without a cited paper, each activates [this gene product]: UFL1 [KEGG]
FOXP3 (Forkhead box protein P3) regulates transcription of [this gene product] [HTRIdb; PMID 20554955]
STAT3 (Signal transducer and activator of transcription 3) induces transcription of [this gene product] [Pavlidis2021; PMID 23295773]

Intercellular roles and location: adhesion, cell adhesion, cell surface, cell surface ligand, intracellular, plasma membrane, plasma membrane transmembrane, receptor, transmembrane, transmembrane predicted

Target: CDH4
Identifier: P55283
Protein name: Cadherin-4